CDH7: pathway-derived functional interactions
Reactome functional interaction network. Organism: Homo sapiens.

- CDH7 is acted on by [catalysis, same complex, shared input] CTNNB1.
- CDH7 is functionally linked, without direction, to [same complex, shared input] ACTA1, ACTA2, ACTB, ACTBL2, ACTC1, ACTG1, ACTG2, CTNNA1, CTNNA2, CTNND1, JUP.
- CDH7 is functionally linked, without direction, to [same complex] CTNNA3, CTNNAL1.
- CDH7 is functionally linked, without direction, to [shared input] CDH1, CDH10, CDH11, CDH12, CDH13, CDH15, CDH16, CDH17, CDH18, CDH19, CDH20, CDH22, CDH23, CDH24, CDH3, CDH4, CDH5, CDH6, CDH8, CDH9, CDHR1, CDHR2, CELSR1, CELSR2, CELSR3, DCHS1, FAT1, FAT2, PCDH1, PCDH10, PCDH11X, PCDH11Y, PCDH12, PCDH15, PCDH20, PCDH7, PCDH8, PCDH9, PCDHA1, PCDHA10, PCDHA11, PCDHA12, PCDHA13, PCDHA2, PCDHA3, PCDHA4, PCDHA5, PCDHA6, PCDHA7, PCDHA8, PCDHA9, PCDHAC1, PCDHAC2, PCDHB1, PCDHB10, PCDHB11, PCDHB12, PCDHB13, PCDHB14, PCDHB15, PCDHB16, PCDHB2, PCDHB3, PCDHB4, PCDHB5, PCDHB6, PCDHB7, PCDHB8, PCDHGA1, PCDHGA10, PCDHGA11, PCDHGA12, PCDHGA2, PCDHGA3, PCDHGA5, PCDHGA6, PCDHGA7, PCDHGA8, PCDHGB1, PCDHGB2, PCDHGB4, PCDHGB6, PCDHGB7, PCDHGC3, PCDHGC4, PCDHGC5.